Reaction: L-asparagine (MNXM1107821) + ATP (MNXM3) + tRNAAsn (MNXM90665) = diphosphate (MNXM11) + AMP (MNXM728294) + Asn-tRNA(Asn) (MNXM741178)
Not balanced or not checked.

The same reaction in each source database:
- ModelSEED: ATP + L-Asparagine + tRNA(Asn) = PPi + AMP + H+ + Asn-tRNA(Asn)

Names: L-Asparagine:tRNA(Asn) ligase (AMP-forming); Asparaginyl-tRNA synthetase; R03648; asparaginyl-tRNA synthetase, miotchondrial; ASNTRSm; asparagine--tRNA ligase
EC numbers: 6.1.1.22 (asparagine--tRNA ligase)
Source identifiers: ModelSEED rxn06434, ModelSEED rxn30354
MetaNetX MNXR153029
